MNXR164760: very-long-chain (3R)-3-hydroxyacyl-CoA dehydratase

Reaction: (3R)-3-hydroxyhexatriacontanoyl-CoA (MNXM819345) = trans-hexatriaconta-2-enoyl-CoA (MNXM819346) + H2O (WATER)
Mass and charge balanced.
Compounds:
- (3R)-3-hydroxyhexatriacontanoyl-CoA (MNXM819345; metacycM:CPD-22022), C57H102N7O18P3S, charge -4, SMILES CCCCCCCCCCCCCCCCCCCCCCCCCCCCCCCCC[C@@H](O)CC(=O)SCCNC(=O)CCNC(=O)[C@H](O)C(C)(C)COP(=O)([O-])OP(=O)([O-])OC[C@H]1O[C@@H](N2C=NC3=C2N=CN=C3N)[C@H](O)[C@@H]1OP(=O)([O-])[O-]
- trans-hexatriaconta-2-enoyl-CoA (MNXM819346; metacycM:CPD-22023), C57H100N7O17P3S, charge -4, SMILES CCCCCCCCCCCCCCCCCCCCCCCCCCCCCCCCC/C=C/C(=O)SCCNC(=O)CCNC(=O)[C@H](O)C(C)(C)COP(=O)([O-])OP(=O)([O-])OC[C@H]1O[C@@H](N2C=NC3=C2N=CN=C3N)[C@H](O)[C@@H]1OP(=O)([O-])[O-]
- H2O (WATER; mnx:WATER), H2O, charge 0, SMILES [H]O[H]
EC numbers: 4.2.1.134 (very-long-chain (3R)-3-hydroxyacyl-CoA dehydratase)

The same reaction in each source database:
- MetaCyc RXN-20350: (3R)-3-hydroxyhexatriacontanoyl-CoA => trans-hexatriaconta-2-enoyl-CoA + H2O
